MNXR192907: reaction in the MetaNetX namespace

Reaction: precolibactin 1491 (MNXM1132182) + 2 H2O (WATER) = 2 N-myristoyl-D-asparagine (MNXM1132183) + unstable precolibactin intermediate (MNXM1132196)
Mass and charge balanced.
Compounds:
- precolibactin 1491 (MNXM1132182; metacycM:CPD-22722), C73H114N13O16S2, charge 1, SMILES CCCCCCCCCCCCCC(=O)N[C@H](CC(N)=O)C(=O)N[C@@H](C)CCC(=O)CC(=O)NC1(C(=O)CC(=O)NCC(=O)C2=CSC([C@@H]([NH3+])C(=O)C3=CSC(CNC(=O)CC(=O)C4(NC(=O)CC(=O)CC[C@H](C)NC(=O)[C@@H](CC(N)=O)NC(=O)CCCCCCCCCCCCC)CC4)=N3)=N2)CC1
- H2O (WATER; mnx:WATER), H2O, charge 0, SMILES [H]O[H]
- N-myristoyl-D-asparagine (MNXM1132183; metacycM:CPD-22723), C18H33N2O4, charge -1, SMILES CCCCCCCCCCCCCC(=O)N[C@H](CC(N)=O)C(=O)[O-]
- unstable precolibactin intermediate (MNXM1132196; metacycM:CPD-22758), C37H52N9O10S2, charge 3, SMILES C[C@H]([NH3+])CCC(=O)CC(=O)NC1(C(=O)CC(=O)NCC(=O)C2=CSC([C@@H]([NH3+])C(=O)C3=CSC(CNC(=O)CC(=O)C4(NC(=O)CC(=O)CC[C@H](C)[NH3+])CC4)=N3)=N2)CC1

The same reaction in each source database:
- MetaCyc RXN-21152: precolibactin 1491 + 2 H2O => unstable precolibactin intermediate + 2 N-myristoyl-D-asparagine
